An enzyme

Reaction:
* (2E,6E)-farnesyl diphosphate = (-)-alpha-gurjunene + diphosphate

Reactions in KEGG:
* trans,trans-Farnesyl diphosphate <=> (-)-alpha-Gurjunene + Diphosphate (R09606)

Substrates:
* (2E,6E)-farnesyl diphosphate

Products:
* (-)-alpha-gurjunene; diphosphate

This enzyme is alpha-gurjunene synthase.
EC 4.2.3.72
Class: Lyases > Carbon-oxygen lyases > Acting on phosphates
Systematic name: (2E,6E)-farnesyl-diphosphate diphosphate-lyase [(-)-alpha-gurjunene-forming]

Comment:
* Initial cyclization probably gives biyclogermacrene in an enzyme bound form which is not released to the medium. The enzyme from Solidago canadensis also forms a small amount of (+)-gamma-gurjunene [1].

History:
* EC 4.2.3.72 created 2011

References:
* Schmidt CO et al. Isolation, characterization, and mechanistic studies of (-)-alpha-gurjunene synthase from Solidago canadensis. Arch Biochem Biophys 364:167-77 (1999) PMID:10190971
